Pathway: L-leucine biosynthesis
Organism: Thiobacillus denitrificans (strain ATCC 25259 / T1)

Class: Amino-acid biosynthesis

Sub-pathway: L-leucine from 3-methyl-2-oxobutanoate
Step 1 of 4: 2-isopropylmalate synthase, gene leuA (Tbd_1986), UniProt Q3SHE7, EC 2.3.3.13
  3-methyl-2-oxobutanoate + acetyl-CoA + H2O = (2S)-2-isopropylmalate + CoA + H(+) [RHEA:21524]
  Cofactors: Mn(2+)
  Location: Cytoplasm
  Function: Catalyzes the condensation of the acetyl group of acetyl-CoA with 3-methyl-2-oxobutanoate (2-ketoisovalerate) to form 3-carboxy-3-hydroxy-4-methylpentanoate (2-isopropylmalate).
  Evidence for the pathway: by sequence model
Step 2 of 4: 3-isopropylmalate dehydratase large subunit, gene leuC (Tbd_1922), UniProt Q3SHL1, EC 4.2.1.33
  (2R,3S)-3-isopropylmalate = (2S)-2-isopropylmalate [RHEA:32287]
  Cofactors: [4Fe-4S] cluster
  Evidence for the pathway: by sequence model
Step 2 of 4: 3-isopropylmalate dehydratase small subunit, gene leuD (Tbd_1921), UniProt Q3SHL2, EC 4.2.1.33
  (2R,3S)-3-isopropylmalate = (2S)-2-isopropylmalate [RHEA:32287]
  Function: Catalyzes the isomerization between 2-isopropylmalate and 3-isopropylmalate, via the formation of 2-isopropylmaleate.
  Evidence for the pathway: by sequence model
Step 3 of 4: 3-isopropylmalate dehydrogenase, gene leuB (Tbd_1920), UniProt Q3SHL3, EC 1.1.1.85
  (2R,3S)-3-isopropylmalate + NAD(+) = 4-methyl-2-oxopentanoate + CO2 + NADH [RHEA:32271]
  Cofactors: Mg(2+), Mn(2+)
  Location: Cytoplasm
  Evidence for the pathway: by sequence model
